RPM1 (SGD:S000029023)
Organism: Saccharomyces cerevisiae S288C
Type: Gene Ontology causal activity model

Annotated activities:
- RPM1 acts in tRNA processing [direct assay: PMID 11522833]
- RPM1 acts in tRNA 5'-leader removal [direct assay: PMID 3537697]
Other statements:
- RPM1 (contributes to ribonuclease P activity) [direct assay: PMID 8366116]
- RPM1 (located in mitochondrion) [direct assay: PMID 11522833]
- RPM1 (part of mitochondrial ribonuclease P complex) [direct assay: PMID 3537697]